DUX4L5 (Homo sapiens): relations recorded in Comparative Toxicogenomics Database

DUX4L5 is affected by aflatoxin B1 [PMID 27153756].